Riboflavin biosynthesis in Thermotoga maritima (strain ATCC 43589 / DSM 3109 / JCM 10099 / NBRC 100826 / MSB8)

Class: Cofactor biosynthesis

Sub-pathway: 2-hydroxy-3-oxobutyl phosphate from D-ribulose 5-phosphate
Step 1 of 1: Riboflavin biosynthesis protein RibBA, gene ribBA (TM_1826), UniProt Q9X2E6, EC 4.1.99.12, 3.5.4.25
  D-ribulose 5-phosphate = (2S)-2-hydroxy-3-oxobutyl phosphate + formate + H(+) [RHEA:18457]
  GTP + 4 H2O = 2,5-diamino-6-hydroxy-4-(5-phosphoribosylamino)-pyrimidine + formate + 2 phosphate + 3 H(+) [RHEA:23704]
  Cofactors: Mg(2+), Mn(2+), Zn(2+)
  Function: Catalyzes the conversion of D-ribulose 5-phosphate to formate and 3,4-dihydroxy-2-butanone 4-phosphate.
  Function: Catalyzes the conversion of GTP to 2,5-diamino-6-ribosylamino-4(3H)-pyrimidinone 5'-phosphate (DARP), formate and pyrophosphate.
  Evidence for the pathway: by sequence model

Sub-pathway: 5-amino-6-(D-ribitylamino)uracil from GTP
Step 1 of 4: Riboflavin biosynthesis protein RibBA, gene ribBA (TM_1826), UniProt Q9X2E6, EC 4.1.99.12, 3.5.4.25
  D-ribulose 5-phosphate = (2S)-2-hydroxy-3-oxobutyl phosphate + formate + H(+) [RHEA:18457]
  GTP + 4 H2O = 2,5-diamino-6-hydroxy-4-(5-phosphoribosylamino)-pyrimidine + formate + 2 phosphate + 3 H(+) [RHEA:23704]
  Cofactors: Mg(2+), Mn(2+), Zn(2+)
  Evidence for the pathway: by sequence model

Sub-pathway: riboflavin from 2-hydroxy-3-oxobutyl phosphate and 5-amino-6-(D-ribitylamino)uracil
Step 1 of 2: 6,7-dimethyl-8-ribityllumazine synthase, gene ribH (TM_1825), UniProt Q9X2E5, EC 2.5.1.78
  (2S)-2-hydroxy-3-oxobutyl phosphate + 5-amino-6-(D-ribitylamino)uracil = 6,7-dimethyl-8-(1-D-ribityl)lumazine + phosphate + 2 H2O + H(+) [RHEA:26152]
  Evidence for the pathway: by sequence model
